# 2alpha,3alpha-(Difluoromethylene)-5alpha-androstan-17beta-ol acetate
KEGG compound C15322

Properties:
Formula: C22H32F2O2
Exact mass: 366.237
Mol weight: 366.4851

Cross-references:
PubChem: 17396319
ChEBI: 79824
NIKKAJI: J2.793.868J
